dipicolinate synthase subunit B
KEGG ortholog K06411
Symbol: spoVFB

Functional classification:
- KEGG Orthology (KO) > Not Included in Pathway or Brite > Unclassified: signaling and cellular processes > Cell growth

Genes in model organisms:
- Bacillus subtilis subsp. subtilis 168: spoVFB

Cross-references:
- COG: COG0452
- GO: 0016737

References:
- Daniel RA and Errington J. Cloning, DNA sequence, functional analysis and transcriptional regulation of the genes encoding dipicolinic acid synthetase required for sporulation in Bacillus subtilis. J Mol Biol 232:468-83 (1993) PMID:8345520
